Possible Homo sapiens genes, matched automatically to the figure's text: GSK3B, APC, CAT

Caption: β-Catenin participates in cadherin-mediated cell adhesion and is a transcriptional coactivator in the canonical Wnt signaling pathway. In epithelial cells, the best-characterized adherens junctions are formed around the single-pass transmembrane protein E-cadherin (E-cad). The cytoplasmic tail of E-cadherin provides a scaffold for a multiprotein complex that includes p120-catenin (p120) and β-catenin (β-cat) and links extracellular adhesion sites to the actin cytoskeleton through α-catenin (α-cat). The intracellular portion of the complex can be liberated through proteolytic cleavage of adherens junctions, although the functional role of this cytosolic complex is unclear. Free cytosolic β-catenin is also regulated by a destruction complex associated with the canonical Wnt signaling pathway. The destruction complex comprises the scaffold proteins axin and APC, the serine-threonine kinases CK1 and GSK3β, a Dishevelled segment polarity protein (Dvl), and the β-transducin repeat-containing protein (β-TrCP), which collectively bind, phosphorylate, and ubiquitinate β-catenin. The posttranslationally modified β-catenin is then shuttled to the proteasome for degradation. In the presence of a Wnt ligand, the destruction complex is disassembled by interacting with the Wnt receptor complex of Frizzled and an LRP protein. Disassembly of the destruction complex enables newly synthesized β-catenin to accumulate within the cytosol, translocate to the nucleus, and promote transcriptional coactivation of β-catenin target genes in conjunction with lymphocyte enhancer binding factors (LEF) and T-cell factor (TCF) transcription factors.
Paper: Interlocked positive and negative feedback network motifs regulate β-catenin activity in the adherens junction pathway. David J. Klinke, et al. Mol Biol Cell. 2015 Nov 5;26(22):4135-4148. PMC4710243, F1
Pathway figure: Beta-Catenin participates in cadherin-mediated cell adhesion and is a transcriptional coactivator in the canonical Wnt signaling pathway
